SREBF1: pathway-derived functional interactions
Reactome functional interaction network. Organism: Homo sapiens.

SREBF1 acts on [activation, expression control] DHCR24.
SREBF1 acts on [expression control] ABHD4, ACACA, ACLY, ACOT1, ACSL3, ACSS2, ADIPOR2, AJUBA, APOA2, APOB, CYP51A1, DAD1, DHCR7, FADS1, FADS2, FANK1, FASN, FDFT1, FDPS, FOXJ1, FOXK2, FOXN2, HES6, HIF1A, HMGCR, HMGCS1, HOMEZ, HOXB9, HSD17B12, IDI1, JUND, LDLR, LSS, MAP1LC3B, MBD1, MSMO1, MTHFR, MVD, MVK, NEU1, NFKBIA, NPC1L1, PCSK9, PIKFYVE, PIP4P1, PKLR, PLA2G6, PMF1, PRMT5, PTPN1, RBCK1, SC5D, SCD, SNX5, SOAT2, SQLE, SREBF2, STRN3, TMEM135, WBP2, ZBTB40, ZNF219, ZNF460, ZNF497, ZNF584, ZNF587, ZNF595, ZNF718, ZNF775, ZNF805.
SREBF1 acts on and is inhibited (-) by [activation, inhibition] MTF1, NFKB1, NR2F2, RELA, TGFB1.
SREBF1 is acted on by [activation, catalysis] MBTPS1, MBTPS2.
SREBF1 is acted on by [activation] CASP3, MLST8, MTOR, RPTOR.
SREBF1 is functionally linked, without direction, to [same complex, shared input] INSIG1, INSIG2, KPNB1, NFYA, NFYB, NFYC, SAR1B, SEC23A, SEC24A, SEC24B, SEC24C, SEC24D, SP1.
SREBF1 is functionally linked, without direction, to [same complex] SCAP.
SREBF1 is functionally linked, without direction, to [same reaction] ADIRF, CARM1, CEBPA, CEBPB, CEBPD, CHD9, CREBBP, EBF1, HELZ2, KLF5, MED1, NCOA1, NCOA2, NCOA6, PPARA, RXRA, SMARCD3, TBL1X, TBL1XR1, TGS1, ZNF467, ZNF638.
SREBF1 is functionally linked, without direction, to [shared input] RAN.